nerylneryl diphosphate synthase
Rhea reaction RHEA:55520

Enzyme classification: EC 2.5.1.142, nerylneryl diphosphate synthase
Equation: 3 isopentenyl diphosphate + dimethylallyl diphosphate = nerylneryl diphosphate + 3 diphosphate
Left side:
- 3 x isopentenyl diphosphate [isopentenyl diphosphate(3−)]: CHEBI:128769; formula C5H9O7P2, charge -3; SMILES C=C(C)CCOP(=O)([O-])OP(=O)([O-])[O-]
- dimethylallyl diphosphate [prenyl diphosphate(3−)]: CHEBI:57623; formula C5H9O7P2, charge -3; SMILES CC(C)=CCOP(=O)([O-])OP(=O)([O-])[O-]
Right side:
- nerylneryl diphosphate [nerylneryl diphosphate(3−)]: CHEBI:139032; formula C20H33O7P2, charge -3; SMILES CC(C)=CCC/C(C)=C\CC/C(C)=C\CC/C(C)=C\COP(=O)([O-])OP(=O)([O-])[O-]
- 3 x diphosphate [diphosphate(3−)]: CHEBI:33019; formula HO7P2, charge -3; SMILES O=P([O-])([O-])OP(=O)([O-])O
Reaction SMILES (left to right): C=C(C)CCOP(=O)([O-])OP(=O)([O-])[O-].C=C(C)CCOP(=O)([O-])OP(=O)([O-])[O-].C=C(C)CCOP(=O)([O-])OP(=O)([O-])[O-].CC(C)=CCOP(=O)([O-])OP(=O)([O-])[O-]>>CC(C)=CCC/C(C)=C\CC/C(C)=C\CC/C(C)=C\COP(=O)([O-])OP(=O)([O-])[O-].O=P([O-])([O-])OP(=O)([O-])O.O=P([O-])([O-])OP(=O)([O-])O.O=P([O-])([O-])OP(=O)([O-])O
Status: approved, chemically balanced.
Cross-references: MetaCyc RXN-18856; KEGG R11940
Comment: Multi-step reaction: RHEA:11328 + RHEA:64572 + RHEA:64580

Enzymes curated in Swiss-Prot (1 proteins, 1 organisms):
- Solanum lycopersicum (Tomato) (Lycopersicon esculentum): CPT2, Nerylneryl diphosphate synthase CPT2, chloroplastic (K7WQ45; physiological direction left-to-right; experimental; PMID:23134568, PMID:23757397, PMID:25786135)

Literature: PMID:23134568, PMID:25786135
